Cep55 (MGI:MGI:1921357)
Organism: Mus musculus
Type: Gene Ontology causal activity model

Annotated activities:
- Cep55 acts causally upstream of or within mitotic cytokinesis [GO_REF:0000008]
- Cep55 has protein binding; input Tex14 [PMID 20176808]
- Cep55 has protein binding; input Pdcd6ip [PMID 20176808]
- Cep55 has protein binding; input Pin1 [PMID 19638580]
Other statements:
- Cep55 (located in centrosome) [GO_REF:0000008]
- Cep55 (located in intercellular bridge (part of male germ cell; part of testis)) [PMID 20176808]
- Cep55 (located in intercellular bridge (part of testis; part of spermatocyte)) [PMID 20186884]
- Cep55 (located in midbody) [GO_REF:0000008]